A KEGG ortholog group

[Pathways]
- Protein processing in endoplasmic reticulum (map04141)

The ortholog described above: ERAD-associated E3 ubiquitin-protein ligase component HRD3
KEGG ortholog K14023
Symbol: HRD3

[Genes in model organisms]
- Saccharomyces cerevisiae (budding yeast): HRD3

[Cross-references]
- COG: COG0790

[References]
- Carvalho P et al. Distinct ubiquitin-ligase complexes define convergent pathways for the degradation of ER proteins. Cell 126:361-73 (2006) doi:10.1016/j.cell.2006.05.043
